MNXR205958: reaction in the MetaNetX namespace

Reaction: Lichenin [side 1] = Lichenin [side 2]
Mass and charge balanced. Transport between compartments.
Compounds:
- Lichenin (MNXM1372568; keggC:C00478), C6H10O5, charge 0, SMILES OC[C@@H]1OC=C(O)[C@H](O)[C@H]1O

The same reaction in each source database:
- VMH LICHNtex: Lichenin from Icelandic moss [extracellular] => Lichenin from Icelandic moss [periplasm]
